Organism: Aspergillus flavus

Member: Probable acetylxylan esterase A, gene axeA, UniProt A9JPE6, EC 3.1.1.72
  Deacetylation of xylans and xylo-oligosaccharides.
  Location: Secreted
  Function: Acetylxylan esterase involved in the hydrolysis of xylan, a major structural heterogeneous polysaccharide found in plant biomass representing the second most abundant polysaccharide in the biosphere, after cellulose. Degrades acetylated xylans by cleaving acetyl side groups from the hetero-xylan backbone (By similarity).

Pathway: xylan degradation (glycan degradation) in Aspergillus flavus.
